Pathway figure: Polyol pathway and oxidative stress induced by high glucose
Paper: Crumbling Pathogenesis and Biomarkers for Diabetic Peripheral Neuropathy. Zhao Zhong Chong, et al. Biomedicines. 2025 Feb;13(2). PMC11853266, F1

Caption: The polyol pathway and oxidative stress induced by high glucose. Hyperglycemia promotes the binding affinity to aldose reductase, converting glucose to sorbitol, which is then converted to fructose by sorbitol dehydrogenase. The processes consume nicotinamide adenine dinucleotide phosphate (NADPH). The depletion of NADPH leads to a decreased activity of glutathione reductase, increasing the accumulation of oxidized glutathione and subsequently decreasing the activity of glutathione peroxidase, leading to its inability to reduce hydrogen peroxide. Increased sorbitol causes osmotic stress and compensatory efflux of myoinositol and taurine. Loss of cellular myoinositol impairs the activity of Na+-K+ ATPase. The loss of taurine leads to increased oxidative stress. In addition, during the reaction of sorbitol dehydrogenase, NAD+ is oxidized to NADH, and the increased ratio of NADH/NAD+ inhibits GAPDH and subsequently leads to the accumulation of glycolytic precursor diacylglycerol (DAG). DAG triggers the production of advanced glycation end products (AGEs) and ROS by activating NADPH oxidase and PKC
